NRL (Homo sapiens): relations recorded in PhosphoSitePlus

NRL has its phosphorylation controlled by CSNK2A1 [PMID 36226585].